2,4-dinitrobenzenesulfonic acid
Rattus norvegicus, Comparative Toxicogenomics Database, MeSH C001073

2,4-dinitrobenzenesulfonic acid results in increased expression of mRNA:
- Ada, Adora3 (PMID 20860664)

2,4-dinitrobenzenesulfonic acid results in increased expression of protein:
- Adora3 (PMID 20860664)
